Curated chemical-gene interactions, Comparative Toxicogenomics Database
Organism: Homo sapiens

The compound results in decreased activity of protein:
- AKR1D1 (PMID 39988211)

Compound: zardaverine (MeSH C066436)
